A compound

## Properties
  Formula: C29H50N7O18P3S
  Exact mass: 909.2146
  Mol weight: 909.73

## Classification
  Lipids > FA  Fatty acyls > FA07 Fatty esters > FA0705 Fatty acyl CoAs

This compound is (R)-3-Hydroxyoctanoyl-CoA.
KEGG compound C05278
Also called: (R)-3-Hydroxycapryloyl-CoA

## Cross-references
  PubChem: 7665
  ChEBI: 28573
  LIPIDMAPS: LMFA07050149
  J-GLOBAL: J913.657F
